A pathway curated in 682 organisms.

Sub-pathway: isopentenyl diphosphate from 1-deoxy-D-xylulose 5-phosphate
Step 1 of 6:
- 1-deoxy-D-xylulose 5-phosphate reductoisomerase (EC 1.1.1.267), 433 proteins: 2-C-methyl-D-erythritol 4-phosphate + NADP(+) = 1-deoxy-D-xylulose 5-phosphate + NADPH + H(+)
- 1-deoxy-D-xylulose 5-phosphate reductoisomerase 1 (EC 1.1.1.267), 4 proteins: 2-C-methyl-D-erythritol 4-phosphate + NADP(+) = 1-deoxy-D-xylulose 5-phosphate + NADPH + H(+)
- 1-deoxy-D-xylulose 5-phosphate reductoisomerase 2 (EC 1.1.1.267), 4 proteins: 2-C-methyl-D-erythritol 4-phosphate + NADP(+) = 1-deoxy-D-xylulose 5-phosphate + NADPH + H(+)
- 1-deoxy-D-xylulose 5-phosphate reductoisomerase, chloroplastic (EC 1.1.1.267), 3 proteins: 2-C-methyl-D-erythritol 4-phosphate + NADP(+) = 1-deoxy-D-xylulose 5-phosphate + NADPH + H(+)
- 1-deoxy-D-xylulose 5-phosphate reductoisomerase, apicoplastic (EC 1.1.1.267), 2 proteins: 2-C-methyl-D-erythritol 4-phosphate + NADP(+) = 1-deoxy-D-xylulose 5-phosphate + NADPH + H(+)
- 1-deoxy-D-xylulose-5-phosphate reductoisomerase, chloroplastic (EC 1.1.1.267), 1 protein: 2-C-methyl-D-erythritol 4-phosphate + NADP(+) = 1-deoxy-D-xylulose 5-phosphate + NADPH + H(+)
Step 2 of 6:
- 2-C-methyl-D-erythritol 4-phosphate cytidylyltransferase (EC 2.7.7.60), 359 proteins: 2-C-methyl-D-erythritol 4-phosphate + CTP + H(+) = 4-CDP-2-C-methyl-D-erythritol + diphosphate
- Bifunctional enzyme IspD/IspF (EC 2.7.7.60, 4.6.1.12), 94 proteins: 2-C-methyl-D-erythritol 4-phosphate + CTP + H(+) = 4-CDP-2-C-methyl-D-erythritol + diphosphate; 4-CDP-2-C-methyl-D-erythritol 2-phosphate = 2-C-methyl-D-erythritol 2,4-cyclic diphosphate + CMP
- 2-C-methyl-D-erythritol 4-phosphate cytidylyltransferase, chloroplastic (EC 2.7.7.60), 2 proteins: 2-C-methyl-D-erythritol 4-phosphate + CTP + H(+) = 4-CDP-2-C-methyl-D-erythritol + diphosphate
Step 3 of 6:
- 4-diphosphocytidyl-2-C-methyl-D-erythritol kinase (EC 2.7.1.148), 558 proteins: 4-CDP-2-C-methyl-D-erythritol + ATP = 4-CDP-2-C-methyl-D-erythritol 2-phosphate + ADP + H(+)
- 4-diphosphocytidyl-2-C-methyl-D-erythritol kinase, chloroplastic (EC 2.7.1.148), 3 proteins: 4-CDP-2-C-methyl-D-erythritol + ATP = 4-CDP-2-C-methyl-D-erythritol 2-phosphate + ADP + H(+)
- 4-diphosphocytidyl-2-C-methyl-D-erythritol kinase, chloroplastic/chromoplastic (EC 2.7.1.148), 1 protein: 4-CDP-2-C-methyl-D-erythritol + ATP = 4-CDP-2-C-methyl-D-erythritol 2-phosphate + ADP + H(+)
Step 4 of 6:
- 2-C-methyl-D-erythritol 2,4-cyclodiphosphate synthase (EC 4.6.1.12), 428 proteins: 4-CDP-2-C-methyl-D-erythritol 2-phosphate = 2-C-methyl-D-erythritol 2,4-cyclic diphosphate + CMP
- Bifunctional enzyme IspD/IspF (EC 2.7.7.60, 4.6.1.12), 94 proteins: 2-C-methyl-D-erythritol 4-phosphate + CTP + H(+) = 4-CDP-2-C-methyl-D-erythritol + diphosphate; 4-CDP-2-C-methyl-D-erythritol 2-phosphate = 2-C-methyl-D-erythritol 2,4-cyclic diphosphate + CMP
- 2-C-methyl-D-erythritol 2,4-cyclodiphosphate synthase, chloroplastic (EC 4.6.1.12), 3 proteins: 4-CDP-2-C-methyl-D-erythritol 2-phosphate = 2-C-methyl-D-erythritol 2,4-cyclic diphosphate + CMP
- 2-C-methyl-D-erythritol 2,4-cyclodiphosphate synthase, apicoplast (EC 4.6.1.12), 2 proteins: 4-CDP-2-C-methyl-D-erythritol 2-phosphate = 2-C-methyl-D-erythritol 2,4-cyclic diphosphate + CMP
Step 5 of 6:
- 4-hydroxy-3-methylbut-2-en-1-yl diphosphate synthase (flavodoxin) (EC 1.17.7.3), 410 proteins: (2E)-4-hydroxy-3-methylbut-2-enyl diphosphate + oxidized [flavodoxin] + H2O + 2 H(+) = 2-C-methyl-D-erythritol 2,4-cyclic diphosphate + reduced [flavodoxin]
- 4-hydroxy-3-methylbut-2-en-1-yl diphosphate synthase (ferredoxin) (EC 1.17.7.1), 25 proteins: (2E)-4-hydroxy-3-methylbut-2-enyl diphosphate + 2 oxidized [2Fe-2S]-[ferredoxin] + H2O = 2-C-methyl-D-erythritol 2,4-cyclic diphosphate + 2 reduced [2Fe-2S]-[ferredoxin] + H(+)
- 4-hydroxy-3-methylbut-2-en-1-yl diphosphate synthase (ferredoxin), chloroplastic (EC 1.17.7.1), 2 proteins: (2E)-4-hydroxy-3-methylbut-2-enyl diphosphate + 2 oxidized [2Fe-2S]-[ferredoxin] + H2O = 2-C-methyl-D-erythritol 2,4-cyclic diphosphate + 2 reduced [2Fe-2S]-[ferredoxin] + H(+)
- 4-hydroxy-3-methylbut-2-en-1-yl diphosphate synthase (flavodoxin) 1 (EC 1.17.7.3), 2 proteins: (2E)-4-hydroxy-3-methylbut-2-enyl diphosphate + oxidized [flavodoxin] + H2O + 2 H(+) = 2-C-methyl-D-erythritol 2,4-cyclic diphosphate + reduced [flavodoxin]
- 4-hydroxy-3-methylbut-2-en-1-yl diphosphate synthase (flavodoxin) 2 (EC 1.17.7.3), 2 proteins: (2E)-4-hydroxy-3-methylbut-2-enyl diphosphate + oxidized [flavodoxin] + H2O + 2 H(+) = 2-C-methyl-D-erythritol 2,4-cyclic diphosphate + reduced [flavodoxin]
Step 6 of 6:
- 4-hydroxy-3-methylbut-2-enyl diphosphate reductase (EC 1.17.7.4), 423 proteins: isopentenyl diphosphate + 2 oxidized [2Fe-2S]-[ferredoxin] + H2O = (2E)-4-hydroxy-3-methylbut-2-enyl diphosphate + 2 reduced [2Fe-2S]-[ferredoxin] + 2 H(+); dimethylallyl diphosphate + 2 oxidized [2Fe-2S]-[ferredoxin] + H2O = (2E)-4-hydroxy-3-methylbut-2-enyl diphosphate + 2 reduced [2Fe-2S]-[ferredoxin] + 2 H(+)
- 4-hydroxy-3-methylbut-2-enyl diphosphate reductase 1 (EC 1.17.7.4), 7 proteins: isopentenyl diphosphate + 2 oxidized [2Fe-2S]-[ferredoxin] + H2O = (2E)-4-hydroxy-3-methylbut-2-enyl diphosphate + 2 reduced [2Fe-2S]-[ferredoxin] + 2 H(+); dimethylallyl diphosphate + 2 oxidized [2Fe-2S]-[ferredoxin] + H2O = (2E)-4-hydroxy-3-methylbut-2-enyl diphosphate + 2 reduced [2Fe-2S]-[ferredoxin] + 2 H(+)
- 4-hydroxy-3-methylbut-2-enyl diphosphate reductase 2 (EC 1.17.7.4), 7 proteins: isopentenyl diphosphate + 2 oxidized [2Fe-2S]-[ferredoxin] + H2O = (2E)-4-hydroxy-3-methylbut-2-enyl diphosphate + 2 reduced [2Fe-2S]-[ferredoxin] + 2 H(+); dimethylallyl diphosphate + 2 oxidized [2Fe-2S]-[ferredoxin] + H2O = (2E)-4-hydroxy-3-methylbut-2-enyl diphosphate + 2 reduced [2Fe-2S]-[ferredoxin] + 2 H(+)
- 4-hydroxy-3-methylbut-2-enyl diphosphate reductase, chloroplastic (EC 1.17.7.4), 4 proteins: isopentenyl diphosphate + 2 oxidized [2Fe-2S]-[ferredoxin] + H2O = (2E)-4-hydroxy-3-methylbut-2-enyl diphosphate + 2 reduced [2Fe-2S]-[ferredoxin] + 2 H(+); dimethylallyl diphosphate + 2 oxidized [2Fe-2S]-[ferredoxin] + H2O = (2E)-4-hydroxy-3-methylbut-2-enyl diphosphate + 2 reduced [2Fe-2S]-[ferredoxin] + 2 H(+)
- 4-hydroxy-3-methylbut-2-enyl diphosphate reductase, apicoplast (EC 1.17.7.4), 1 protein: dimethylallyl diphosphate + 2 oxidized [2Fe-2S]-[ferredoxin] + H2O = (2E)-4-hydroxy-3-methylbut-2-enyl diphosphate + 2 reduced [2Fe-2S]-[ferredoxin] + 2 H(+); isopentenyl diphosphate + 2 oxidized [2Fe-2S]-[ferredoxin] + H2O = (2E)-4-hydroxy-3-methylbut-2-enyl diphosphate + 2 reduced [2Fe-2S]-[ferredoxin] + 2 H(+)

Pathway: isopentenyl diphosphate biosynthesis via DXP pathway (isoprenoid biosynthesis).
